# Transit
Organism: Homo sapiens
Source: TopDB, topology

Members (33):
- ABCB10, ABCB7, ABCB8, AFG3L2, AIFM1, ATP5MC1, ATP5PB, COX4I1, COX6A1, COX7A2, COX7B, COX8A, CYC1, GHITM, HTRA2, IMMT, MCU, MRS2, NDUFB11, NDUFB2, NDUFB8, NDUFC1, NNT, OPA1, PINK1, SCO1, SCO2, SDHC, SDHD, SLC30A9, SMDT1, SPG7, TIMM29